# alpha1-Adrenergic receptor agonist
KEGG drug group DG01448

Class
Cardiovascular agent
DG01456  Adrenergic receptor agonist
DG01450  alpha-Adrenergic receptor agonist

Members
Norfenefrine
D08286  Norfenefrine (INN)
D01405  Norfenefrine hydrochloride (JAN)
Phenylephrine
D08365  Phenylephrine (INN)
D00511  Phenylephrine hydrochloride (JP19/USP)  <JP/US>
D08366  Phenylephrine tartrate
D08966  Phenylephrine bitartrate (USP)
Methoxamine
D08201  Methoxamine (BAN)
D01020  Methoxamine hydrochloride (JAN)
Midodrine
D08220  Midodrine (INN)
D01307  Midodrine hydrochloride (JP19/USP)  <JP/US>
Oxymetazoline
D08322  Oxymetazoline (INN)
D01022  Oxymetazoline hydrochloride (JAN/USP)  <JP/US>
Tetryzoline
D08578  Tetryzoline (INN)
D00756  Tetrahydrozoline nitrate (JAN)
D01023  Tetrahydrozoline hydrochloride (JAN/USP)
Naphazoline
D08253  Naphazoline (INN)
D00743  Naphazoline hydrochloride (JP19/USP)
D01021  Naphazoline nitrate (JP19)  <JP>
Adrenalone
D02774  Adrenalone (USAN/INN)
D07560  Adrenalone hydrochloride
D02901  Amidephrine mesylate (USAN); Amidefrine mesilate (INN)
D06394  Dabuzalgron hydrochloride (USAN)
D09784  Garomefrine hydrochloride (JAN)
